# IDP
KEGG compound C00104
Also called: Inosine 5'-diphosphate; Inosine diphosphate

[Properties]
Formula: C10H14N4O11P2
Exact mass: 428.0134
Mol weight: 428.19

[Reactions]
ADP + H2O <=> IDP + Ammonia (R00123, EC 3.5.4.17, 3.5.4.7)
ITP + H2O <=> IDP + Orthophosphate (R00719, EC 3.6.1.5, 3.6.1.73)
ATP + IDP <=> ADP + ITP (R00722, EC 2.7.4.6)
ITP + Pyruvate <=> IDP + Phosphoenolpyruvate (R00724, EC 2.7.1.40)
ITP + D-Glucose <=> IDP + D-Glucose 6-phosphate (R00725, EC 2.7.1.1)
ITP + Oxaloacetate <=> IDP + Phosphoenolpyruvate + CO2 (R00726, EC 4.1.1.32)
ITP + Succinate + CoA <=> IDP + Orthophosphate + Succinyl-CoA (R00727, EC 6.2.1.4)
ITP + D-Fructose 6-phosphate <=> IDP + D-Fructose 1,6-bisphosphate (R00770, EC 2.7.1.11)
ITP + D-Fructose <=> IDP + D-Fructose 6-phosphate (R00876, EC 2.7.1.1)
IDP + H2O <=> IMP + Orthophosphate (R00961, EC 3.6.1.5, 3.6.1.6)
ITP + D-Mannose <=> IDP + D-Mannose 6-phosphate (R01327, EC 2.7.1.1)
ITP + D-Glucosamine <=> IDP + D-Glucosamine 6-phosphate (R01964, EC 2.7.1.1)
ITP + Itaconate + CoA <=> IDP + Orthophosphate + Itaconyl-CoA (R02406, EC 6.2.1.4)
ITP + D-Hexose <=> IDP + D-Hexose 6-phosphate (R02849, EC 2.7.1.1)
ITP + D-Sorbitol <=> IDP + Sorbitol 6-phosphate (R02867, EC 2.7.1.1)
ITP + D-Tagatose 6-phosphate <=> IDP + D-Tagatose 1,6-bisphosphate (R03239, EC 2.7.1.11)

[Pathways]
Purine metabolism (map00230)
Metabolic pathways (map01100)
Nucleotide metabolism (map01232)

[Classification]
Glycosides > N-glycosides

[Cross-references]
CAS: 86-04-4
PubChem: 3404
ChEBI: 17808
PDB-CCD: IDP[PDBj]
J-GLOBAL: J38.561A
